MNXR198989: L-tryptophan:[L-tryptophyl-carrier protein] ligase (AMP-forming)

Reaction: diphosphate + L-Tryptophyl-[peptidyl-carrier protein] + AMP = Peptidyl-carrier protein + ATP + L-tryptophan
Not balanced or not checked.
Compounds:
- diphosphate (MNXM11; chebi:33019), HO7P2, charge -3, SMILES [H]OP(=O)([O-])OP(=O)([O-])[O-]
- L-Tryptophyl-[peptidyl-carrier protein] (MNXM1562487; keggC:C22392), C11H11N2OS*, charge 0, SMILES [*]SC(=O)[C@@H](N)CC1=CNC2=C1C=CC=C2
- AMP (MNXM728294; chebi:456215), C10H12N5O7P, charge -2, SMILES NC1=NC=NC2=C1N=CN2[C@@H]1O[C@H](COP(=O)([O-])[O-])[C@@H](O)[C@H]1O
- Peptidyl-carrier protein (MNXM162583; keggC:C21097), H4S*, charge 0, SMILES [H]S[*]([H])([H])[H]
- ATP (MNXM3; chebi:30616), C10H12N5O13P3, charge -4, SMILES NC1=NC=NC2=C1N=CN2[C@@H]1O[C@H](COP(=O)([O-])OP(=O)([O-])OP(=O)([O-])[O-])[C@@H](O)[C@H]1O
- L-tryptophan (MNXM741553; chebi:57912), C11H12N2O2, charge 0, SMILES [NH3+][C@@H](CC1=CNC2=C1C=CC=C2)C(=O)[O-]
EC numbers: 6.2.1.73 (L-tryptophan--[L-tryptophyl-carrier protein] ligase)

The same reaction in each source database:
- KEGG R12784 (L-tryptophan:[L-tryptophyl-carrier protein] ligase (AMP-forming)): ATP + L-Tryptophan + Peptidyl-carrier protein <=> AMP + Diphosphate + L-Tryptophyl-[peptidyl-carrier protein]
